Organism: Homo sapiens

Regulation collected from pathway and interaction resources:
1. IL13 (Interleukin-13) activates [this gene product] [ACSN, CellCall, CellChatDB, CellTalkDB, Cui2007, DIP, DLRP, EMBRACE, Fantom5, Guide2Pharma, HINT, HPMR, HPRD, InnateDB, IntAct, KEGG, Kirouac2010, Lit-BM-17, Ramilowski2015, SIGNOR, STRING, UniProt, Wang, connectomeDB2020, iTALK; PMID 1270434311278620, 12704343, 20223216, 8910586, 11313257, 18243101, 26554818, 33961781, 9013879, 11278629, 11, 10485906, 11867689, 12223527, 12401408, 14610620, 14657224, 15099563, 16243976, 16413922, 17404308, 17485448, 18250477, 18451175, 19833085, 20184663, 20406969, 20510870, 20856220, 21097505, 21115385, 21469115, 21840487, 23124025, 23180781, 23331499, 23390297, 24030977, 24091328, 26192618, 26755705, 27216177, 7512720, 7521688, 7543512, 9535722]
2. IL4 (Interleukin-4) activates [this gene product] [CellCall, CellTalkDB, DLRP, EMBRACE, Fantom5, Guide2Pharma, HINT, HPRD, IntAct, Lit-BM-17, Ramilowski2015, SIGNOR, STRING, Wang, connectomeDB2020, iTALK; PMID 18480254, 18243101, 10641437, 12704343]
3. IL4R (Interleukin-4 receptor subunit alpha) activates [this gene product] [Cui2007, HINT, HPRD, InnateDB, Lit-BM-17, NetPath, Wang; PMID 18243101, 26554818, 8910586, 16682236]
4. TYK2 (Non-receptor tyrosine-protein kinase TYK2) acts on [this gene product] [HPRD, InnateDB, PhosphoPoint, SPIKE, phosphoELM; PMID 10409622, 12223527, 16189514]
5. Signalling regulators without a cited paper, each inhibits [this gene product]: CBL, CBLB, CBLC, PTPN6, SOCS1, SOCS2, SOCS3, SOCS4, SOCS5, SOCS7 [Wang]
6. AR (Androgen receptor) regulates transcription of [this gene product] [HTRIdb; PMID 20610535]
7. hsa-miR-143 targets the mRNA of [this gene product] [miRTarBase; PMID 23965966, 27048505]
8. hsa-miR-155-5p targets the mRNA of [this gene product] [miRTarBase; PMID 21097505]
9. Phosphorylation at Tyr402 by TYK2 [KEA; PMID 10409622]
10. Binding partners, no direction known: TRAF3IP1 [HPRD, InnateDB; PMID 12935900]

Intercellular roles and location: cell surface, extracellular, intracellular, plasma membrane transmembrane, receptor, transmembrane, transmembrane predicted
NetPath pathways: Interleukin-4 (IL-4)
SignaLink pathways: JAK/STAT

Target: IL13RA1
Identifier: P78552
Protein name: Interleukin-13 receptor subunit alpha-1